Organism: Gallus gallus
Source: miRTarBase
Content: experimentally tested microRNA to target interactions; genes are those of the organism named

Tested and not found to be a functional target (1):
- ATF2 (activating transcription factor 2): Luciferase reporter assay; PMID 22178800

microRNA: gga-let-7i
